Oxidative Stress in the Fish Ovary Leads to Reproductive Impairment via Reduced Vitellogenin Production
Adverse outcome pathway 540, AOP-Wiki. Short name: ROS in Fish Ovary Impairs Reproduction

Abstract:
This AOP describes the linkage between excess reactive oxygen species (ROS) in the fish ovary and reductions in fish fecundity leading to population level impacts. The AOP largely relies on key events (KEs) and key event relationships (KERs) that have been previously described in other AOPs linking reduction in estradiol (E2) synthesis to decreased population growth rates. The novel aspect of this AOP is the development of evidence supporting excess ROS and corresponding oxidative stress in the fish ovary as another molecular initiating event (MIE) and initial KE that can lead to initiation of this pathway.

Events in order:
1. Molecular initiating event: Increase, Reactive oxygen species [cellular level]
2. Key event: Increase, Oxidative Stress [molecular level]
3. Key event: Apoptosis [cellular level]
4. Key event: Reduction, 17beta-estradiol synthesis by ovarian granulosa cells [cellular level]
5. Key event: Reduction, Vitellogenin synthesis in liver [tissue level]
6. Key event: Reduction, Plasma vitellogenin concentrations [organ level]
7. Key event: Reduction, Vitellogenin accumulation into oocytes and oocyte growth/development [cellular level]
8. Key event: Reduction, Cumulative fecundity and spawning [individual level]
9. Adverse outcome: Decrease, Population growth rate [population level]

Causal links:
- Increase, Reactive oxygen species -> Increase, Oxidative Stress (adjacent, evidence high, quantitative understanding low)
- Increase, Oxidative Stress -> Apoptosis (adjacent)
- Apoptosis -> Reduction, 17beta-estradiol synthesis by ovarian granulosa cells (adjacent)
- Reduction, 17beta-estradiol synthesis by ovarian granulosa cells -> Reduction, Vitellogenin synthesis in liver (adjacent)
- Reduction, Vitellogenin synthesis in liver -> Reduction, Plasma vitellogenin concentrations (adjacent, evidence high, quantitative understanding moderate)
- Reduction, Plasma vitellogenin concentrations -> Reduction, Vitellogenin accumulation into oocytes and oocyte growth/development (adjacent, evidence moderate, quantitative understanding low)
- Reduction, Vitellogenin accumulation into oocytes and oocyte growth/development -> Reduction, Cumulative fecundity and spawning (adjacent, evidence moderate, quantitative understanding moderate)
- Reduction, Cumulative fecundity and spawning -> Decrease, Population growth rate (adjacent, evidence moderate, quantitative understanding moderate)

Sex: Female (high)

Background:
Contaminant induced generation of excess ROS and subsequent oxidative stress has been measured in fish ovaries after exposure to mutliple different classes of toxicants including pesticides, metals, plasticizers, and nanoplastics. Effects on fish reproductive fecundity has also been demonstrated for these stressors either concurrently or in independent studies. This AOP provides linkage between increased oxidative stress and adverse outcomes related to reduced fecundity in fish which is known to significantly effect fish population demographics.

Development strategy:
Most of the KEs and KERs in this AOP have already been well documented in previously developed AOPs. The primary areas needing development are documentation of ROS/oxidative stress specific to fish ovaries and the KERs between oxidative stress and apoptosis specific to granulosa cells in the ovary leading to reduction in estradiol synthesis.

Regulatory relevance (Decrease, Population growth rate):
Maintenance of sustainable fish and wildlife populations (i.e., adequate to ensure long-term delivery of valued ecosystem services) is a widely accepted regulatory goal upon which risk assessments and risk management decisions are based.

Known modulating factors:
Modulating Factor (MF) | Influence or Outcome | KER(s) involved
| |